PRSS21 (Homo sapiens): relations recorded in Comparative Toxicogenomics Database

PRSS21 is affected by 4,4'-sulfonyldiphenol [PMID 31601247]; MeIQx [PMID 20816883]; arsenite(3-) [PMID 23974009]; benzo[a]pyrene [PMID 27901495]; bisphenol A [PMID 31601247]; fulvestrant [PMID 31601247]; paracetamol [PMID 26690555]; valproic acid [PMID 29154799].